Negative control of the HGF/c-MET pathway by TGFB: a new look at the regulation of stemness in glioblastoma
Negative control of the HGF/c-MET pathway by TGF-β: a new look at the regulation of stemness in glioblastoma. Eleanna Papa, et al. Cell Death Dis. 2017 Dec;8(12):3210. PMC5870582, Fig. 7

Illustration of the regulatory mechanisms involved in the control of c-MET activity by TGF-β, which determine the stem cell phenotype in c-MET-positive human glioma cells

Text mining of the figure suggests these Homo sapiens genes: AKT2, MAPK1, AKT1, PIK3CB, PIK3CD, MAPK3, PIK3CA, PIK3R4, PIK3CG, AKT3, PIK3R3, PIK3R6, PIK3R5, HGF, BRAF, MAP2K2, MET, MAP2K1, ARAF, RAF1
